Fatty acid biosynthesis in Enterococcus faecalis (strain ATCC 700802 / V583)

Class: Lipid metabolism

Member: Beta-ketoacyl-[acyl-carrier-protein] synthase III, gene fabH (EF_2885), UniProt Q820T1, EC 2.3.1.180
  malonyl-[ACP] + acetyl-CoA + H(+) = 3-oxobutanoyl-[ACP] + CO2 + CoA [RHEA:12080]
  Location: Cytoplasm
  Function: Catalyzes the condensation reaction of fatty acid synthesis by the addition to an acyl acceptor of two carbons from malonyl-ACP. Catalyzes the first condensation reaction which initiates fatty acid synthesis and may therefore play a role in governing the total rate of fatty acid production. Possesses both acetoacetyl-ACP synthase and acetyl transacylase activities. Its substrate specificity determines the biosynthesis of branched-chain and/or straight-chain of fatty acids.
  Evidence for the pathway: by sequence model
Member: Enoyl-[acyl-carrier-protein] reductase [NADH] FabI, gene fabI (EF_0282), UniProt Q820V5, EC 1.3.1.9
  a 2,3-saturated acyl-[ACP] + NAD(+) = a (2E)-enoyl-[ACP] + NADH + H(+) [RHEA:10240]
  Regulation: Inhibited by triclosan and its diphenyl ether analgues.
  Function: Catalyzes the reduction of a carbon-carbon double bond in an enoyl moiety that is covalently linked to an acyl carrier protein (ACP). Involved in the elongation cycle of fatty acid which are used in the lipid metabolism (By similarity).
